Pathway: Amino-acid degradation
Organism: Agrobacterium fabrum (strain C58 / ATCC 33970) (Agrobacterium tumefaciens (strain C58))

Class: Amino-acid degradation

Member: Succinate--glutarate CoA-transferase, gene caiB (Atu2127), UniProt Q7CXU0, EC 2.8.3.-
  succinyl-CoA + glutarate => glutaryl-CoA + succinate [RHEA:67900] PMID:11743194
  Evidence for the pathway: experimental (PMID:33154364)
